Pathway: GMP biosynthesis
Organism: Streptococcus agalactiae serotype Ia (strain ATCC 27591 / A909 / CDC SS700)

Class: Purine metabolism

Sub-pathway: GMP from XMP (L-Gln route)
Step 1 of 1: GMP synthase [glutamine-hydrolyzing], gene guaA (SAK_1062), UniProt Q3K1C0, EC 6.3.5.2
  XMP + L-glutamine + ATP + H2O = GMP + L-glutamate + AMP + diphosphate + 2 H(+) [RHEA:11680]
  Evidence for the pathway: by sequence model
